Bspry (MGI:MGI:2177191)
Organism: Mus musculus
Type: Gene Ontology causal activity model

Annotated activities:
- Bspry acts causally upstream of or within cellular response to leukemia inhibitory factor [expression pattern: PMID 20439489]